MNXR164869: phosphatidate phosphatase

Reaction: a 1-arachidonoyl-2-acyl-sn-glycerol 3-phosphate + H2O = a 1-arachidonoyl-2-acyl-sn-glycerol + phosphate
Not balanced or not checked.
Compounds:
- a 1-arachidonoyl-2-acyl-sn-glycerol 3-phosphate (MNXM743723; metacycM:1-Arachidonoyl-2-Acyl-Glycerol-P), C24H36O8P*, charge -2, SMILES [*]C(=O)O[C@H](COC(=O)CCC/C=C\C/C=C\C/C=C\C/C=C\CCCCC)COP(=O)([O-])[O-]
- H2O (WATER; mnx:WATER), H2O, charge 0, SMILES [H]O[H]
- a 1-arachidonoyl-2-acyl-sn-glycerol (MNXM743724; metacycM:1-Arachidonoyl-2-Acyl-Glycerols), C24H37O5*, charge 0, SMILES [*]C(=O)O[C@@H](CO)COC(=O)CCC/C=C\C/C=C\C/C=C\C/C=C\CCCCC
- phosphate (MNXM9; chebi:43474), HO4P, charge -2, SMILES [H]OP(=O)([O-])[O-]
EC numbers: 3.1.3.4 (phosphatidate phosphatase)

The same reaction in each source database:
- MetaCyc RXN-20514: a 1-arachidonoyl-2-acyl-sn-glycerol 3-phosphate + H2O => a 1-arachidonoyl-2-acyl-sn-glycerol + phosphate
